One subsystem of Taffi2014 - Extension of metabolic reconstruction of Pseudomonas putida KT2440 with aerobic pathway of PCBs degradation (BioModels MODEL1407250000), a genome-scale metabolic model of Pseudomonas putida: 152 reactions and 103 genes.

1. ketogluconate transport via diffusion (extracellular to periplasm)
   2-Dehydro-D-gluconate [extracellular] <-> 2-Dehydro-D-gluconate [periplasm]

2. 2-ketogluconate transporter
   2-Dehydro-D-gluconate [periplasm] + H+ [periplasm] -> 2-Dehydro-D-gluconate [cytoplasm] + H+ [cytoplasm]
   Genes: PP_3377
   Evidence: PMID 1134500, 1015939

3. DHCINM transport via diffusion (extracellular to periplasm)
   3,4-Dihydroxy-trans-cinnamate [extracellular] <-> 3,4-Dihydroxy-trans-cinnamate [periplasm]
   Evidence: PMID 12764569

4. DHCINM transport via diffusion ( periplasm)
   3,4-Dihydroxy-trans-cinnamate [periplasm] <-> 3,4-Dihydroxy-trans-cinnamate [cytoplasm]
   Evidence: PMID 12764569

5. 3-oxoadipate transport (e)
   3-Oxoadipate [extracellular] <-> 3-Oxoadipate [periplasm]

6. 4-Hydroxybenzoate transport (extracellular)
   4-Hydroxybenzoate [extracellular] <-> 4-Hydroxybenzoate [periplasm]

7. 4-aminobutyrate transport via diffusion (extracellular to periplasm)
   4-Aminobutanoate [extracellular] <-> 4-Aminobutanoate [periplasm]

8. 4-aminobutyrate transport in via proton symport (periplasm)
   4-Aminobutanoate [periplasm] + H+ [periplasm] -> 4-Aminobutanoate [cytoplasm] + H+ [cytoplasm]
   Genes: PP_4106
   Evidence: PMID 5963505

9. cis-aconitate transport, external
   cis-Aconitate [extracellular] <-> cis-Aconitate [periplasm]
   Genes: PP_1419
   Evidence: PMID 17114261, 16352820

10. Acetate transport via diffusion (extracellular to periplasm)
   Acetate [extracellular] <-> Acetate [periplasm]

11. acetate transport in via proton symport
   Acetate [periplasm] + H+ [periplasm] -> Acetate [cytoplasm] + H+ [cytoplasm]
   Genes: PP_1188

12. alpha-ketoglutarate transport via diffusion (extracellular to periplasm)
   2-Oxoglutarate [extracellular] <-> 2-Oxoglutarate [periplasm]
   Evidence: PMID 5963505, 479107

13. 2-oxoglutarate reversible transport via symport (periplasm)
   2-Oxoglutarate [periplasm] + H+ [periplasm] <-> 2-Oxoglutarate [cytoplasm] + H+ [cytoplasm]
   Genes: PP_1400
   Evidence: PMID 5963505, 479107

14. L-alanine transport via diffusion (extracellular to periplasm)
   L-Alanine [extracellular] <-> L-Alanine [periplasm]

15. L-arginine transport via diffusion (extracellular to periplasm)
   L-Arginine [extracellular] <-> L-Arginine [periplasm]
   Genes: PP_1206
   Evidence: PMID 17114261, 16352820

16. arginine/ornithine antiporter (periplasm)
   L-Arginine [periplasm] + Ornithine [cytoplasm] <-> L-Arginine [cytoplasm] + Ornithine [periplasm]
   Genes: PP_1002
   Evidence: PMID 12534463

17. ornithine transport via diffusion (extracellular to periplasm)
   Ornithine [extracellular] <-> Ornithine [periplasm]

18. L-arginine transport via ABC system (periplasm), EC 3.6.3.21
   L-Arginine [periplasm] + ATP [cytoplasm] + H2O [cytoplasm] -> ADP [cytoplasm] + L-Arginine [cytoplasm] + H+ [cytoplasm] + Phosphate [cytoplasm]
   Genes: (PP_4484 and PP_4483 and PP_4485 and PP_4486) or (PP_1299) and (PP_1298) and (PP_1297) and (PP_1300)
   Evidence: PMID 8898392

19. L-aspartate transport via diffusion (extracellular to periplasm)
   L-Aspartate [extracellular] <-> L-Aspartate [periplasm]
   Evidence: PMID 12534463

20. L-aspartate transport via ABC system (periplasm), EC 3.6.3.21
   L-Aspartate [periplasm] + ATP [cytoplasm] + H2O [cytoplasm] -> ADP [cytoplasm] + L-Aspartate [cytoplasm] + H+ [cytoplasm] + Phosphate [cytoplasm]
   Genes: (PP_1070 and PP_1069 and PP_1068 and PP_1071) or (PP_1299) and (PP_1298) and (PP_1297) and (PP_1300)
   Evidence: PMID 8898392, 12534463

21. Aspartate transport via proton symport (2 H) (periplasm)
   L-Aspartate [periplasm] + 2 H+ [periplasm] -> L-Aspartate [cytoplasm] + 2 H+ [cytoplasm]
   Genes: PP_1188
   Evidence: PMID 14659885

22. catechol transport via diffusion (extracellular to periplasm)
   Catechol [extracellular] <-> Catechol [periplasm]
   Evidence: PMID 12764569

23. catechol transport via diffusion ( periplasm)
   Catechol [periplasm] <-> Catechol [cytoplasm]
   Evidence: PMID 12764569

24. choline transport via diffusion (extracellular to periplasm)
   Choline [extracellular] <-> Choline [periplasm]

25. choline transport via ABC system (periplasm)
   ATP [cytoplasm] + Choline [periplasm] + H2O [cytoplasm] -> ADP [cytoplasm] + Choline [cytoplasm] + H+ [cytoplasm] + Phosphate [cytoplasm]
   Genes: (PP_0869 or PP_0871) and (PP_0870) and (PP_0868)

26. Choline sulfate transport difusion
   Choline sulfate [extracellular] <-> Choline sulfate [periplasm]
   Genes: PP_1654

27. citrate transport via diffusion (extracellular to periplasm)
   Citrate [extracellular] <-> Citrate [periplasm]
   Genes: PP_1419
   Evidence: PMID 12534463

28. citrate transport in via proton symport
   Citrate [periplasm] + H+ [periplasm] <-> Citrate [cytoplasm] + H+ [cytoplasm]
   Genes: (PP_2703) or (PP_0147) or (PP_2057)
   Evidence: PMID 12534463

29. CO2 transport via diffusion (extracellular to periplasm)
   CO2 [extracellular] <-> CO2 [periplasm]

30. CO2 transporter via diffusion (periplasm)
   CO2 [periplasm] <-> CO2 [cytoplasm]

31. cobalt (Co+2) transport via diffusion (extracellular to periplasm)
   Co2+ [extracellular] <-> Co2+ [periplasm]

32. cobalt transport in via permease (no H+)
   Co2+ [periplasm] -> Co2+ [cytoplasm]
   Genes: PP_2955
   Evidence: PMID 12534463

33. conyferyl alcohol transport via diffusion (extracellular to periplasm)
   Coniferol [extracellular] <-> Coniferol [periplasm]
   Evidence: PMID 12764569

34. conyferyl alcohol transport via diffusion ( periplasm)
   Coniferol [periplasm] <-> Coniferol [cytoplasm]
   Evidence: PMID 12764569

35. L-carnitine transport via ABC system (periplasm)
   ATP [cytoplasm] + L-Carnitine [periplasm] + H2O [cytoplasm] -> ADP [cytoplasm] + L-Carnitine [cytoplasm] + H+ [cytoplasm] + Phosphate [cytoplasm]
   Genes: (PP_0869 or PP_0871) and (PP_0870) and (PP_0868)

36. L-cysteine transport via diffusion (extracellular to periplasm)
   L-Cysteine [extracellular] <-> L-Cysteine [periplasm]

37. L-cysteine uptake via ABC system (periplasm), EC 3.6.3.21
   ATP [cytoplasm] + L-Cysteine [periplasm] + H2O [cytoplasm] -> ADP [cytoplasm] + L-Cysteine [cytoplasm] + H+ [cytoplasm] + Phosphate [cytoplasm]
   Genes: (PP_0226) and (PP_0225) and (PP_0227)
   Evidence: PMID 12534463

38. Decanoate transport via diffusion (extracellular to periplasm)
   Decanoate (n-C10:0) [extracellular] <-> Decanoate (n-C10:0) [periplasm]

39. Fatty acid (dodecanoate) transport via diffusion (extracellular to periplasm)
   Dodecanoate (n-C12:0) [extracellular] <-> Dodecanoate (n-C12:0) [periplasm]

40. D-lactate transport via diffusion (extracellular to periplasm)
   D-Lactate [extracellular] <-> D-Lactate [periplasm]
   Evidence: PMID 3030368, 3936609

41. D-lactate transport via proton symport (periplasm)
   H+ [periplasm] + D-Lactate [periplasm] <-> H+ [cytoplasm] + D-Lactate [cytoplasm]
   Genes: PP_4735
   Evidence: PMID 3030368, 3936609

42. ethanesulfonate transport via diffusion (extracellular to periplasm)
   ethanesulfonate [extracellular] <-> ethanesulfonate [periplasm]
   Genes: PP_0234

43. ethanesulfonate transport via ABC system (periplasm)
   ATP [cytoplasm] + ethanesulfonate [periplasm] + H2O [cytoplasm] -> ADP [cytoplasm] + ethanesulfonate [cytoplasm] + H+ [cytoplasm] + Phosphate [cytoplasm]
   Genes: (PP_0233) and (PP_0231) and (PP_0232) or (PP_0240) and (PP_0239) and (PP_0237)

44. iron (II) transport via ABC system
   ATP [cytoplasm] + Fe2+ [extracellular] + H2O [cytoplasm] -> ADP [cytoplasm] + Fe2+ [cytoplasm] + H+ [cytoplasm] + Phosphate [cytoplasm]
   Genes: (PP_1078) and (PP_4882) and (PP_4881)

45. iron (II) transport
   Fe2+ [extracellular] <-> Fe2+ [cytoplasm]

46. ferulate transport via diffusion (extracellular to periplasm)
   Ferulate [extracellular] <-> Ferulate [periplasm]
   Evidence: PMID 12764569

47. ferulate transport via diffusion ( periplasm )
   Ferulate [periplasm] <-> Ferulate [cytoplasm]
   Evidence: PMID 12764569

48. Fumarate transport via diffusion (extracellular to periplasm)
   Fumarate [extracellular] <-> Fumarate [periplasm]
   Evidence: PMID 12534463

49. Fumarate transport via proton symport (2 H) (periplasm)
   Fumarate [periplasm] + 2 H+ [periplasm] -> Fumarate [cytoplasm] + 2 H+ [cytoplasm]
   Genes: PP_1188
   Evidence: PMID 14659885

50. Gallate outer membrane porin transport
   Gallic acid [extracellular] <-> Gallic acid [periplasm]

51. GA/proton symport transport
   Gallic acid [periplasm] + H+ [periplasm] <-> Gallic acid [cytoplasm] + H+ [cytoplasm]

52. D-gluconate transport via diffusion (extracellular to periplasm)
   D-Gluconate [extracellular] <-> D-Gluconate [periplasm]

53. D-gluconate transport via proton symport, reversible (periplasm)
   D-Gluconate [periplasm] + H+ [periplasm] <-> D-Gluconate [cytoplasm] + H+ [cytoplasm]
   Genes: PP_3417
   Evidence: PMID 17483213, 1134500, 1015939

54. D-glucose transport via ABC system (periplasm), EC 3.6.3.17
   ATP [cytoplasm] + D-Glucose [periplasm] + H2O [cytoplasm] -> ADP [cytoplasm] + D-Glucose [cytoplasm] + H+ [cytoplasm] + Phosphate [cytoplasm]
   Genes: (PP_1015) and (PP_1017) and (PP_1016) and (PP_1018)
   Evidence: PMID 17483213

55. L-glutamate transport via diffusion (extracellular to periplasm)
   L-Glutamate [extracellular] <-> L-Glutamate [periplasm]
   Genes: PP_0883
   Evidence: PMID 17114261, 16352820

56. L-glutamate transport via ABC system (periplasm), EC 3.6.3.21
   ATP [cytoplasm] + L-Glutamate [periplasm] + H2O [cytoplasm] -> ADP [cytoplasm] + L-Glutamate [cytoplasm] + H+ [cytoplasm] + Phosphate [cytoplasm]
   Genes: (PP_1070 and PP_1069 and PP_1068 and PP_1071) or (PP_1299) and (PP_1298) and (PP_1297) and (PP_1300)
   Evidence: PMID 8898392, 12534463

57. Na+/glutamate symport (periplasm)
   L-Glutamate [periplasm] + Sodium [periplasm] -> L-Glutamate [cytoplasm] + Sodium [cytoplasm]
   Genes: PP_0996
   Evidence: PMID 12534463

58. Glyceraldehyde transport via diffusion (extracellular to periplasm)
   D-Glyceraldehyde [extracellular] <-> D-Glyceraldehyde [periplasm]

59. Glycine betaine transport via diffusion (extracellular to periplasm)
   Glycine betaine [extracellular] <-> Glycine betaine [periplasm]

60. glycolate transport via diffusion (extracellular to periplasm)
   Glycolate [extracellular] <-> Glycolate [periplasm]

61. glycolate transport via proton symport, reversible (periplasm)
   Glycolate [periplasm] + H+ [periplasm] <-> Glycolate [cytoplasm] + H+ [cytoplasm]
   Genes: PP_4735
   Evidence: PMID 11283302

62. glycerol transport via diffusion (extracellular to periplasm)
   Glycerol [extracellular] <-> Glycerol [periplasm]
   Genes: (PP_1019) or (PP_1445)
   Evidence: PMID 9141691

63. Glycine transport via diffusion (extracellular to periplasm)
   Glycine [extracellular] <-> Glycine [periplasm]
   Genes: PP_0883
   Evidence: PMID 17114261, 16352820

64. glycine transport via ABC system
   ATP [cytoplasm] + Glycine [periplasm] + H2O [cytoplasm] <-> ADP [cytoplasm] + Glycine [cytoplasm] + H+ [cytoplasm] + Phosphate [cytoplasm]
   Genes: (PP_1299) and (PP_1297) and (PP_1298) and (PP_1300)

65. H2O transport via diffusion (extracellular to periplasm)
   H2O [extracellular] <-> H2O [periplasm]

66. H2O transport via diffusion (periplasm)
   H2O [periplasm] <-> H2O [cytoplasm]

67. hydrogen transport via diffusion (extracellular to periplasm)
   H2 [extracellular] <-> H2 [periplasm]
   Evidence: PMID 12534463

68. hydrogen transport diffusion (periplasm)
   H2 [periplasm] <-> H2 [cytoplasm]
   Evidence: PMID 12534463

69. bicarbonate transport (Na/HCO3 cotransport)
   Bicarbonate [extracellular] + Sodium [extracellular] <-> Bicarbonate [cytoplasm] + Sodium [cytoplasm]

70. Hexadecanoate transport via diffusion (extracellular to periplasm)
   Hexadecanoate (n-C16:0) [extracellular] <-> Hexadecanoate (n-C16:0) [periplasm]

71. L-histidine transport via diffusion (extracellular to periplasm)
   L-Histidine [extracellular] <-> L-Histidine [periplasm]
   Genes: PP_0799
   Evidence: PMID 17114261, 16352820

72. L-histidine transport via ABC system (periplasm), EC 3.6.3.21
   ATP [cytoplasm] + H2O [cytoplasm] + L-Histidine [periplasm] -> ADP [cytoplasm] + H+ [cytoplasm] + L-Histidine [cytoplasm] + Phosphate [cytoplasm]
   Genes: (PP_1299) and (PP_1298) and (PP_1297) and (PP_1300)
   Evidence: PMID 8898392

73. Hexanoate transport via diffusion (extracellular to periplasm)
   Hexanoate (n-C6:0) [extracellular] <-> Hexanoate (n-C6:0) [periplasm]

74. proton transport via diffusion (extracellular to periplasm)
   H+ [extracellular] <-> H+ [periplasm]

75. isocitrate transport, external
   Isocitrate [extracellular] <-> Isocitrate [periplasm]
   Genes: PP_1419
   Evidence: PMID 17114261, 16352820

76. isocitrate transport in via proton symport
   H+ [periplasm] + Isocitrate [periplasm] <-> H+ [cytoplasm] + Isocitrate [cytoplasm]
   Genes: (PP_2057) or (PP_2703) or (PP_0147)
   Evidence: PMID 12534463

77. L-isoleucine transport via diffusion (extracellular to periplasm)
   L-Isoleucine [extracellular] <-> L-Isoleucine [periplasm]
   Evidence: PMID 12534463

78. L-isoleucine transport via ABC system (periplasm)
   ATP [cytoplasm] + H2O [cytoplasm] + L-Isoleucine [periplasm] -> ADP [cytoplasm] + H+ [cytoplasm] + L-Isoleucine [cytoplasm] + Phosphate [cytoplasm]
   Genes: (PP_1138 and PP_1139 and PP_1140 and PP_1141 and PP_1137) or (PP_1299) and (PP_1298) and (PP_1297) and (PP_1300) or (PP_4865) and (PP_4866) and (PP_4863) and (PP_4864) and (PP_4867)
   Evidence: PMID 8898392

79. isethionate transport via diffusion (extracellular to periplasm)
   Isethionic acid [extracellular] <-> Isethionic acid [periplasm]
   Genes: PP_0234

80. isethionate transport via ABC system (periplasm)
   ATP [cytoplasm] + H2O [cytoplasm] + Isethionic acid [periplasm] -> ADP [cytoplasm] + H+ [cytoplasm] + Isethionic acid [cytoplasm] + Phosphate [cytoplasm]
   Genes: (PP_0240) and (PP_0239) and (PP_0237) or (PP_0233) and (PP_0231) and (PP_0232)

81. L-leucine transport via diffusion (extracellular to periplasm)
   L-Leucine [extracellular] <-> L-Leucine [periplasm]
   Evidence: PMID 12534463

82. L-leucine transport via ABC system (periplasm)
   ATP [cytoplasm] + H2O [cytoplasm] + L-Leucine [periplasm] -> ADP [cytoplasm] + H+ [cytoplasm] + L-Leucine [cytoplasm] + Phosphate [cytoplasm]
   Genes: (PP_1138 and PP_1139 and PP_1140 and PP_1141 and PP_1137) or (PP_4865) and (PP_4866) and (PP_4863) and (PP_4864) and (PP_4867) or (PP_1299) and (PP_1298) and (PP_1297) and (PP_1300)
   Evidence: PMID 8898392

83. L-lactate transport via diffusion (extracellular to periplasm)
   L-Lactate [extracellular] <-> L-Lactate [periplasm]
   Evidence: PMID 3030368, 3936609

84. L-lactate reversible transport via proton symport (periplasm)
   H+ [periplasm] + L-Lactate [periplasm] <-> H+ [cytoplasm] + L-Lactate [cytoplasm]
   Genes: PP_4735
   Evidence: PMID 3030368, 3936609

85. Malate transport via diffusion (extracellular to periplasm)
   L-Malate [extracellular] <-> L-Malate [periplasm]
   Evidence: PMID 12534463

86. Malate transport via proton symport (2 H) (periplasm)
   2 H+ [periplasm] + L-Malate [periplasm] -> 2 H+ [cytoplasm] + L-Malate [cytoplasm]
   Genes: PP_1188
   Evidence: PMID 14659885

87. L-methionine transport via diffusion (extracellular to periplasm)
   L-Methionine [extracellular] <-> L-Methionine [periplasm]
   Evidence: PMID 8898392

88. L-methionine transport via ABC system (periplasm)
   ATP [cytoplasm] + H2O [cytoplasm] + L-Methionine [periplasm] -> ADP [cytoplasm] + H+ [cytoplasm] + L-Methionine [cytoplasm] + Phosphate [cytoplasm]
   Genes: (PP_1299) and (PP_1298) and (PP_1297) and (PP_1300)
   Evidence: PMID 8898392

89. methanesulfonate transport via diffusion (extracellular to periplasm)
   methanesulfonate [extracellular] <-> methanesulfonate [periplasm]
   Genes: PP_0234

90. methanesulfonate transport via ABC system (periplasm)
   ATP [cytoplasm] + H2O [cytoplasm] + methanesulfonate [periplasm] -> ADP [cytoplasm] + H+ [cytoplasm] + methanesulfonate [cytoplasm] + Phosphate [cytoplasm]
   Genes: (PP_0233) and (PP_0231) and (PP_0232) or (PP_0240) and (PP_0239) and (PP_0237)

91. m-xylene  outer membrane porin transport
   m-Xylene [extracellular] <-> m-Xylene [periplasm]

92. passive diffusion
   m-Xylene [periplasm] <-> m-Xylene [cytoplasm]

93. Nicotinic acid transport via diffusion (extracellular to periplasm)
   Nicotinate [extracellular] <-> Nicotinate [periplasm]

94. Nicotinic acid transport via proton symport (periplasm)
   H+ [periplasm] + Nicotinate [periplasm] <-> H+ [cytoplasm] + Nicotinate [cytoplasm]

95. sodium proton antiporter (H:NA is 1.5) (periplasm)
   3 H+ [periplasm] + 2 Sodium [cytoplasm] -> 3 H+ [cytoplasm] + 2 Sodium [periplasm]
   Genes: PP_4031
   Evidence: PMID 12534463

96. sodium proton antiporter (H:NA is 2) (periplasm)
   2 H+ [periplasm] + Sodium [cytoplasm] -> 2 H+ [cytoplasm] + Sodium [periplasm]
   Genes: PP_1132

97. sodium transport via diffusion (extracellular to periplasm)
   Sodium [extracellular] <-> Sodium [periplasm]

98. ammonia transport via diffusion (extracellular to periplasm)
   Ammonium [extracellular] <-> Ammonium [periplasm]

99. ammonia reversible transport (periplasm)
   Ammonium [periplasm] <-> Ammonium [cytoplasm]
   Genes: PP_5233
   Evidence: PMID 12534463

100. nickel transport via diffusion (extracellular to periplasm)
   nickel [extracellular] <-> nickel [periplasm]

101. nickel transport via ABC system (uptake, periplasm), EC 3.6.3.24
   ATP [cytoplasm] + H2O [cytoplasm] + nickel [periplasm] -> ADP [cytoplasm] + H+ [cytoplasm] + nickel [cytoplasm] + Phosphate [cytoplasm]
   Genes: (PP_3345) and (PP_3342) and (PP_3344) and (PP_3343) and (PP_3346)
   Evidence: PMID 12534463

102. nitrite transport via diffusion (extracellular to periplasm)
   Nitrite [extracellular] <-> Nitrite [periplasm]
   Evidence: PMID 12534463

103. nitrite transport in via proton symport, reversible (periplasm)
   H+ [periplasm] + Nitrite [periplasm] <-> H+ [cytoplasm] + Nitrite [cytoplasm]
   Genes: PP_1156
   Evidence: PMID 12534463

104. oxygen transport via diffusion (extracellular to periplasm)
   O2 [extracellular] <-> O2 [periplasm]

105. o2 transport via diffusion (periplasm)
   O2 [periplasm] <-> O2 [cytoplasm]

106. Octanoate transport via diffusion (extracellular to periplasm)
   octanoate (n-C8:0) [extracellular] <-> octanoate (n-C8:0) [periplasm]

107. pentasulfonate transport via diffusion (extracellular to periplasm)
   pentanesulfonate [extracellular] <-> pentanesulfonate [periplasm]
   Genes: PP_0234

108. pentanesulfonate transport via ABC system (periplasm)
   ATP [cytoplasm] + H2O [cytoplasm] + pentanesulfonate [periplasm] -> ADP [cytoplasm] + H+ [cytoplasm] + pentanesulfonate [cytoplasm] + Phosphate [cytoplasm]
   Genes: (PP_0240) and (PP_0239) and (PP_0237) or (PP_0233) and (PP_0231) and (PP_0232)

109. L-phenylalanine transport via diffusion (extracellular to periplasm)
   L-Phenylalanine [extracellular] <-> L-Phenylalanine [periplasm]

110. L-phenylalanine reversible transport via proton symport (periplasm)
   H+ [periplasm] + L-Phenylalanine [periplasm] <-> H+ [cytoplasm] + L-Phenylalanine [cytoplasm]
   Genes: (PP_4492) or (PP_4495)
   Evidence: PMID 12534463

111. phosphate reversible transport via symport (periplasm)
   H+ [periplasm] + Phosphate [periplasm] <-> H+ [cytoplasm] + Phosphate [cytoplasm]

112. phosphate transport via diffusion (extracellular to periplasm)
   Phosphate [extracellular] <-> Phosphate [periplasm]

113. phosphate transport via ABC system (uptake, periplasm), EC 3.6.3.27
   ATP [cytoplasm] + H2O [cytoplasm] + Phosphate [periplasm] -> ADP [cytoplasm] + H+ [cytoplasm] + 2 Phosphate [cytoplasm]
   Genes: (PP_2657) and (PP_2659) and (PP_2656) and (PP_2658) or (PP_5326) and (PP_5328) and (PP_5329) and (PP_5327)

114. L-proline transport via diffusion (extracellular to periplasm)
   L-Proline [extracellular] <-> L-Proline [periplasm]
   Genes: PP_5250
   Evidence: PMID 17114261, 16352820

115. putrescine transport via diffusion (extracellular to periplasm)
   Putrescine [extracellular] <-> Putrescine [periplasm]
   Evidence: PMID 12534463

116. putrescine transport via ABC system (periplasm), EC 3.6.3.31
   ATP [cytoplasm] + H2O [cytoplasm] + Putrescine [periplasm] -> ADP [cytoplasm] + H+ [cytoplasm] + Phosphate [cytoplasm] + Putrescine [cytoplasm]
   Genes: (PP_0414) and (PP_0412) and (PP_0413) and (PP_0411) or (PP_5179) and (PP_5177) and (PP_5182) and (PP_5178) or (PP_5179) and (PP_5177) and (PP_5178) and (PP_5180)
   Evidence: PMID 12534463

117. p-xylene  outer membrane porin transport
   p-methyltoluene [extracellular] <-> p-methyltoluene [periplasm]

118. passive diffusion
   p-methyltoluene [periplasm] <-> p-methyltoluene [cytoplasm]

119. Quinate transport via diffusion (extracellular to periplasm)
   Quinate [extracellular] <-> Quinate [periplasm]
   Genes: PP_3570

120. Quinate/proton symport transport
   H+ [periplasm] + Quinate [periplasm] <-> H+ [cytoplasm] + Quinate [cytoplasm]

121. ribose transport via diffusion (extracellular to periplasm)
   D-Ribose [extracellular] <-> D-Ribose [periplasm]

122. D-ribose transport via ABC system (periplasm), EC 3.6.3.17
   ATP [cytoplasm] + H2O [cytoplasm] + D-Ribose [periplasm] -> ADP [cytoplasm] + H+ [cytoplasm] + Phosphate [cytoplasm] + D-Ribose [cytoplasm]
   Genes: (PP_2456) and (PP_2455) and (PP_2454) and (PP_2459)
   Evidence: PMID 12534463

123. ribokinase reversible, EC 2.7.1.15
   ATP + D-Ribose <-> ADP + H+ + alpha-D-Ribose 5-phosphate  (cytoplasm)
   Genes: PP_2458
   Evidence: PMID 12534463

124. L-serine transport via diffusion (extracellular to periplasm)
   L-Serine [extracellular] <-> L-Serine [periplasm]
   Evidence: PMID 12534463

125. L-serine reversible transport via proton symport (periplasm)
   H+ [periplasm] + L-Serine [periplasm] <-> H+ [cytoplasm] + L-Serine [cytoplasm]
   Genes: PP_3589
   Evidence: PMID 12534463

126. sulfate transport via sodium symport
   2 Sodium [extracellular] + Sulfate [extracellular] <-> 2 Sodium [cytoplasm] + Sulfate [cytoplasm]
   Genes: PP_3931

127. sulfate transport via diffusion (extracellular to periplasm)
   Sulfate [extracellular] <-> Sulfate [periplasm]

128. spermidine transport via diffusion (extracellular to periplasm)
   Spermidine [extracellular] <-> Spermidine [periplasm]
   Evidence: PMID 12534463

129. spermidine transport via ABC system (periplasm), EC 3.6.3.31
   ATP [cytoplasm] + H2O [cytoplasm] + Spermidine [periplasm] -> ADP [cytoplasm] + H+ [cytoplasm] + Phosphate [cytoplasm] + Spermidine [cytoplasm]
   Genes: (PP_0414) and (PP_0412) and (PP_0413) and (PP_0411)
   Evidence: PMID 12534463

130. succinate transport via diffusion (extracellular to periplasm)
   Succinate [extracellular] <-> Succinate [periplasm]
   Evidence: PMID 12534463

131. succinate transport via proton symport (2 H) (periplasm)
   2 H+ [periplasm] + Succinate [periplasm] -> 2 H+ [cytoplasm] + Succinate [cytoplasm]
   Genes: PP_1188
   Evidence: PMID 14659885

132. T4HCINNM transport via diffusion (extracellular to periplasm)
   trans-4-Hydroxycinnamate [extracellular] <-> trans-4-Hydroxycinnamate [periplasm]
   Evidence: PMID 12764569

133. T4HCINNM transport via diffusion (periplasm)
   trans-4-Hydroxycinnamate [periplasm] <-> trans-4-Hydroxycinnamate [cytoplasm]
   Evidence: PMID 12764569

134. taurine transport via diffusion (extracellular to periplasm)
   Taurine [extracellular] <-> Taurine [periplasm]
   Genes: PP_0234

135. taurine transport via ABC system (periplasm), EC 3.6.3.36
   ATP [cytoplasm] + H2O [cytoplasm] + Taurine [periplasm] -> ADP [cytoplasm] + H+ [cytoplasm] + Phosphate [cytoplasm] + Taurine [cytoplasm]
   Genes: (PP_0233) and (PP_0231) and (PP_0232) or (PP_0240) and (PP_0239) and (PP_0237)

136. L-threonine transport via diffusion (extracellular to periplasm)
   L-Threonine [extracellular] <-> L-Threonine [periplasm]

137. L-threonine transport via ABC system (periplasm)
   ATP [cytoplasm] + H2O [cytoplasm] + L-Threonine [periplasm] -> ADP [cytoplasm] + H+ [cytoplasm] + Phosphate [cytoplasm] + L-Threonine [cytoplasm]
   Genes: PP_1138 and PP_1139 and PP_1140 and PP_1141 and PP_1137
   Evidence: PMID 8898392

138. toluene  outer membrane porin transport
   Toluene [extracellular] <-> Toluene [periplasm]
   Genes: pWW0_127

139. Toluene transport via diffusion
   Toluene [periplasm] <-> Toluene [cytoplasm]

140. thiosulfate transport via diffusion (extracellular to periplasm)
   Thiosulfate [extracellular] <-> Thiosulfate [periplasm]

141. Tetradecanoate transport via diffusion (extracellular to periplasm)
   tetradecanoate (n-C14:0) [extracellular] <-> tetradecanoate (n-C14:0) [periplasm]

142. L-tyrosine transport via diffusion (extracellular to periplasm)
   L-Tyrosine [extracellular] <-> L-Tyrosine [periplasm]
   Genes: PP_3630
   Evidence: PMID 17114261, 16352820

143. L-tyrosine reversible transport via proton symport (periplasm)
   H+ [periplasm] + L-Tyrosine [periplasm] <-> H+ [cytoplasm] + L-Tyrosine [cytoplasm]
   Genes: (PP_4492) or (PP_4495)
   Evidence: PMID 12534463

144. L-valine transport via diffusion (extracellular to periplasm)
   L-Valine [extracellular] <-> L-Valine [periplasm]
   Evidence: PMID 12534463

145. L-valine transport via ABC system (periplasm)
   ATP [cytoplasm] + H2O [cytoplasm] + L-Valine [periplasm] -> ADP [cytoplasm] + H+ [cytoplasm] + Phosphate [cytoplasm] + L-Valine [cytoplasm]
   Genes: (PP_1299) and (PP_1298) and (PP_1297) and (PP_1300) or (PP_1138 and PP_1139 and PP_1140 and PP_1141 and PP_1137) or (PP_1138 and PP_1139 and PP_1140 and PP_1141 and PP_1137) or (PP_4865) and (PP_4866) and (PP_4863) and (PP_4864) and (PP_4867)
   Evidence: PMID 12534463

146. Vanillin transport via diffusion (extracellular to periplasm)
   Vanillin [extracellular] <-> Vanillin [periplasm]
   Genes: PP_3739

147. Vanillin/proton symport transport
   H+ [periplasm] + Vanillin [periplasm] <-> H+ [cytoplasm] + Vanillin [cytoplasm]
   Genes: PP_3740

148. Vanillate transport via diffusion (extracellular to periplasm)
   Vanillate [extracellular] <-> Vanillate [periplasm]
   Genes: PP_3739

149. Vanillate/proton symport transport
   H+ [periplasm] + Vanillate [periplasm] <-> H+ [cytoplasm] + Vanillate [cytoplasm]
   Genes: PP_3740

Boundary reactions, cytoplasm, both ways: Biphenyl; 4-chlorobiphenyl; carbazole.

Genes: PP_3377, PP_4106, PP_1419, PP_1188, PP_1400, PP_1002, PP_4484, PP_4483, PP_4485, PP_4486, PP_1299, PP_1298, PP_1297, PP_1300, PP_1206, PP_1070, PP_1069, PP_1068, PP_1071, PP_0869, PP_0871, PP_0870, PP_0868, PP_1654, PP_2703, PP_0147, PP_2057, PP_2955, PP_0226, PP_0225, PP_0227, PP_4735, PP_0233, PP_0231, PP_0232, PP_0240, PP_0239, PP_0237, PP_0234, PP_1078, PP_4882, PP_4881, PP_3417, PP_1015, PP_1017, PP_1016, PP_1018, PP_0996, PP_0883, PP_1019, PP_1445, PP_0799, PP_1138, PP_1139, PP_1140, PP_1141, PP_1137, PP_4865, PP_4866, PP_4863, PP_4864, PP_4867, PP_4031, PP_1132, PP_5233, PP_3345, PP_3342, PP_3344, PP_3343, PP_3346, PP_1156, PP_4492, PP_4495, PP_2657, PP_2659, PP_2656, PP_2658, PP_5326, PP_5328, PP_5329, PP_5327, PP_5250, PP_0414, PP_0412, PP_0413, PP_0411, PP_5179, PP_5177, PP_5182, PP_5178, PP_5180, PP_3570, PP_2458, PP_2456, PP_2455, PP_2454, PP_2459, PP_3589, PP_3931, pWW0_127, PP_3630, PP_3740, PP_3739

Subsystem: Transport